Renin-Angiotensin-Aldosterone System
Targeting the Renin-Angiotensin-Aldosterone System in Fibrosis. Mohammad AlQudah, et al. Matrix Biol. ;91-92:92-108. PMC7434656, F1

RAAS consists of two parallel axes, representing the classical and alternative signaling pathways. The classical RAAS includes angiotensinogen that is converted into angiotensin I by the action of renin. Angiotensin I is subsequently converted into angiotensin II (AngII) by the action of Angiotensin Converting Enzyme (ACE). The classical RAAS induces its pro-fibrotic actions by activating the angiotensin II type 1 receptor (AT1R). The alternative RAAS axis comprises angiotensin-(1–9), angiotensin-(1–7) and alamandine (Amdn), generated by decarboxylation (DeCxn) of angiotensin-(1–7) or step-wise conversion of angiotensin II to angiotensin A by decarboxylation followed by processing by ACE2. The alternative RAAS pathway exerts anti-fibrotic actions through the angiotensin II type 2 receptor (AT2R), Mas receptor (MasR) and Mas-related GPCR, member D (MrgD). Angiotensin I can also be converted to angiotensin-(1–7) by the action of neutral endopeptidase (NEP) or prolylendopeptidase (PEP).

Possible Homo sapiens genes, matched automatically to the figure's text: ACE, AGTR1, ACE2, PAEP, PREP, PTPN22, DDR1, MME, MRGPRD
